MNXR194779: molybdenum cofactor cytidylyltransferase

Reaction: CTP (MNXM1103718) + MocA-M1-M2 (MNXM1137197) = Enzyme-ligand complex (MNXM162296)
Not balanced or not checked.
EC numbers: 2.7.7.76 (molybdenum cofactor cytidylyltransferase)

The same reaction in each source database:
- SABIO-RK 15319: CTP + MocA-M1-M2 = Enzyme-ligand complex
